heptadecasphing-4-enine + tetracosanoyl-CoA = N-tetracosanoyl-heptadecasphing-4-enine + CoA + H(+)
Rhea reaction RHEA:36739

Left side:
- heptadecasphing-4-enine [C17 sphingosine(1+)]: CHEBI:74166; formula C17H36NO2, charge 1; SMILES CCCCCCCCCCCC/C=C/[C@@H](O)[C@@H]([NH3+])CO
- tetracosanoyl-CoA [tetracosanoyl-CoA(4−)]: CHEBI:65052; formula C45H78N7O17P3S, charge -4; SMILES CCCCCCCCCCCCCCCCCCCCCCCC(=O)SCCNC(=O)CCNC(=O)[C@H](O)C(C)(C)COP(=O)([O-])OP(=O)([O-])OC[C@H]1O[C@@H](n2cnc3c(N)ncnc32)[C@H](O)[C@@H]1OP(=O)([O-])[O-]
Right side:
- N-tetracosanoyl-heptadecasphing-4-enine [N-tetracosanoyl-C17-sphingosine]: CHEBI:74167; formula C41H81NO3, charge 0; SMILES CCCCCCCCCCCC/C=C/[C@@H](O)[C@H](CO)NC(=O)CCCCCCCCCCCCCCCCCCCCCCC
- CoA [coenzyme A(4−)]: CHEBI:57287; formula C21H32N7O16P3S, charge -4; SMILES CC(C)(COP(=O)([O-])OP(=O)([O-])OC[C@H]1O[C@@H](n2cnc3c(N)ncnc32)[C@H](O)[C@@H]1OP(=O)([O-])[O-])[C@@H](O)C(=O)NCCC(=O)NCCS
- H(+) [hydron]: CHEBI:15378; formula H, charge 1; SMILES [H+]
Reaction SMILES (left to right): CCCCCCCCCCCC/C=C/[C@@H](O)[C@@H]([NH3+])CO.CCCCCCCCCCCCCCCCCCCCCCCC(=O)SCCNC(=O)CCNC(=O)[C@H](O)C(C)(C)COP(=O)([O-])OP(=O)([O-])OC[C@H]1O[C@@H](N2C=NC3=C2N=CN=C3N)[C@H](O)[C@@H]1OP(=O)([O-])[O-]>>CCCCCCCCCCCC/C=C/[C@@H](O)[C@H](CO)NC(=O)CCCCCCCCCCCCCCCCCCCCCCC.CC(C)(COP(=O)([O-])OP(=O)([O-])OC[C@H]1O[C@@H](N2C=NC3=C2N=CN=C3N)[C@H](O)[C@@H]1OP(=O)([O-])[O-])[C@@H](O)C(=O)NCCC(=O)NCCS.[H+]
Status: approved, chemically balanced.
Specific form of: heptadecasphing-4-enine + a fatty acyl-CoA = N-acyl-heptadecasphing-4-enine + CoA + H(+) (RHEA:44424)

Enzymes curated in Swiss-Prot (3 proteins, 3 organisms):
- Homo sapiens (Human): CERS2, Ceramide synthase 2 (Q96G23; physiological direction left-to-right; experimental; PMID:19728861)
- Bos taurus (Bovine): CERS2, Ceramide synthase 2 (Q3ZBF8; physiological direction left-to-right; by similarity)
- Mus musculus (Mouse): Cers2, Ceramide synthase 2 (Q924Z4; physiological direction left-to-right; by similarity)

Literature: PMID:19728861
